Tryptophan synthase alpha chain (gene TRPA, UniProt Q0BQJ0, HMDBP13079)

Organism: Granulibacter bethesdensis CGDNIH1
EC: 4.2.1.20
Specific function: The alpha subunit is responsible for the aldol cleavage of indoleglycerol phosphate to indole and glyceraldehyde 3-phosphate.
Domains: Trp_syntA (PF00290)

Pathways:
Biosynthesis of amino acids (map01230); Biosynthesis of secondary metabolites (map01110); Glycine, serine and threonine metabolism (map00260); L-tryptophan biosynthesis; Phenylalanine, tyrosine and tryptophan biosynthesis (map00400)

Gene Ontology:
Molecular function: tryptophan synthase activity

References:
PMID 17827295